14alpha-formyl-4alpha-methyl-5alpha-cholesta-8,24-dien-3beta-ol (cpd46771) in ModelSEED biochemistry

formula C29H46O2, charge 0, mass 426.681; SMILES CC(C)=CCC[C@@H](C)[C@H]1CC[C@@]2(C=O)C3=C(CC[C@]12C)[C@@]1(C)CC[C@H](O)[C@@H](C)[C@@H]1CC3; InChIKey VIFGWTCNTQQMHH-HUWKDVIGSA-N

MetaCyc CPD-22766

Formed in:
- O2 + Reduced flavin + 4alpha-methyl-14alpha-hydroxymethyl-5alpha-cholesta-8,24-dien-3beta-ol <=> 2 H2O + H+ + Flavin + 14alpha-formyl-4alpha-methyl-5alpha-cholesta-8,24-dien-3beta-ol (rxn60287)
Consumed in:
- O2 + Reduced flavin + 14alpha-formyl-4alpha-methyl-5alpha-cholesta-8,24-dien-3beta-ol <=> H2O + Formate + 2 H+ + Flavin + 4alpha-methyl-5alpha-cholesta-8,14,24-trien-3beta-ol (rxn57358)